Class: transporter

Members:
1. Organic anion transporter 1: SLC22A6 (solute carrier family 22 member 6)
2. Organic anion transporter 2: SLC22A7 (solute carrier family 22 member 7)
3. Organic anion transporter 3: SLC22A8 (solute carrier family 22 member 8)
4. Organic anion transporter 4: SLC22A11 (solute carrier family 22 member 11)
5. Organic anion transporter 7: SLC22A9 (solute carrier family 22 member 9)

Target family: Organic anion transporters (OATs)